MNXR178514: RXN0-6560.c

Reaction: PHOSPHO-BARA-ASP (MNXM680514) = PHOSPHO-BARA-HIS (MNXM680515)
Not balanced or not checked.
Compounds:
- PHOSPHO-BARA-ASP (MNXM680514; seedM:cpd29491)
- PHOSPHO-BARA-HIS (MNXM680515; seedM:cpd29492)

The same reaction in each source database:
- ModelSEED rxn28779 (RXN0-6560.c): PHOSPHO-BARA-ASP = PHOSPHO-BARA-HIS
